# Irs2 (insulin receptor substrate 2)

Organism: Rattus norvegicus
Source: PhosphoSitePlus regulatory sites

Modified sites with a known effect (2):
- S574 phosphorylation: GLRKRTYsLTTPARQ | function: molecular association, regulation; phosphorylation | protein binding: 14-3-3 beta (induced) | note: negatively regulates IGF-1/insulin signaling | PMID 22912850
- S724 phosphorylation: GGGYKASsPAESSPE | function: phosphorylation | note: inhibits phosphorylation of  PI3K, AKT, and eNOS | PMID 36207218

Protein type: Adaptor/scaffold; Motility/polarity/chemotaxis
UniProt: F1MAL5
